MNXR170725: reaction in the MetaNetX namespace

Reaction: N-(9Z-octadecenoyl) ethanolamine + H(+) + 1-(9Z-octadecenoyl)-sn-glycero-3-phosphate = N,1-di-(9Z-octadecenoyl)-sn-glycero-3-phosphoethanolamine + H2O
Mass and charge balanced.
Compounds:
- N-(9Z-octadecenoyl) ethanolamine (MNXM107386; chebi:71466), C20H39NO2, charge 0, SMILES CCCCCCCC/C=C\CCCCCCCC(=O)NCCO
- H(+) (MNXM1; mnx:PROTON), H, charge 1, SMILES [H+]
- 1-(9Z-octadecenoyl)-sn-glycero-3-phosphate (MNXM734215; chebi:74544), C21H39O7P, charge -2, SMILES CCCCCCCC/C=C\CCCCCCCC(=O)OC[C@@H](O)COP(=O)([O-])[O-]
- N,1-di-(9Z-octadecenoyl)-sn-glycero-3-phosphoethanolamine (MNXM146774; chebi:85222), C41H77NO8P, charge -1, SMILES CCCCCCCC/C=C\CCCCCCCC(=O)NCCOP(=O)([O-])OC[C@H](O)COC(=O)CCCCCCC/C=C\CCCCCCCC
- H2O (WATER; mnx:WATER), H2O, charge 0, SMILES [H]O[H]

The same reaction in each source database:
- Rhea 56460: N,1-di-(9Z-octadecenoyl)-sn-glycero-3-phosphoethanolamine + H2O = N-(9Z-octadecenoyl) ethanolamine + 1-(9Z-octadecenoyl)-sn-glycero-3-phosphate + H(+)
